A compound

## Properties
* Formula: C69H107N4O35P
* Exact mass: 1582.6453
* Mol weight: 1583.5674

## Classification
* Compounds with biological roles > Antibiotics > Others > Glycolipids

This compound is Flavomycin.
KEGG compound C06765
Also called: Bambermycin; Moenomycin A

## Cross-references
* CAS: 11015-37-5
* PubChem: 8985
* ChEBI: 28908
* 3DMET: B02095
* NIKKAJI: J203.506E
